Organism: Homo sapiens

Regulation collected from pathway and interaction resources:
- Binding partners, no direction known: HGH1 [HINT, IntAct; PMID 33961781]; HSP90AB1 [HINT, IntAct; PMID 18320024]

Intercellular roles and location: intracellular

Target: TTC4
Identifier: O95801
Protein name: Hsp70/Hsp90 co-chaperone CNS1 homolog